Text mining of the figure suggests these Homo sapiens genes: NMS, MTOR, ARG1, MRC1

Caption: Schematic representation of the mechanisms mediated by NMs that influence macrophage functionality in PNR. (A and A′) NMs can enhance macrophage migration and adhesion by activating integrin receptor-associated signaling pathways, thereby accelerating macrophage recruitment during the initial stages. (B and B′) NMs can facilitate M1 polarization in macrophages, thereby augmenting the phagocytic clearance of myelin debris through the activation of the NF-κB signaling pathway. (C and C′) NMs can promote macrophage M2 polarization and potentially mitigate inflammatory responses during the repair process by remodeling the cytoskeletal structure, reducing oxidative stress, and modulating metabolic reprogramming
Paper: Regulation of nanomaterials in peripheral nerve regeneration from a microenvironmental perspective: biological effects and mechanisms. Xiner Tan, et al. Mater Today Bio. 2025 Jun;32(NA). PMC12124646, F5
Pathway figure: Mechanisms mediated by NMs that influence macrophage functionality in PNR
